A KEGG ortholog group

The ortholog described above: alternative ribosome-rescue factor
KEGG ortholog K09890
Symbol: arfA

Genes in model organisms:
* Escherichia coli K-12 MG1655: arfA
* Pseudomonas aeruginosa PAO1: PA3990
